Reaction: L-lysine (MNXM1364268) + 2-oxoglutarate (MNXM1368744) = (S)-2-amino-6-oxohexanoate (MNXM1364547) + L-glutamate (MNXM741173)
Mass and charge balanced.

The same reaction in each source database:
- BiGG: L-Glutamate + L 2 Aminoadipate 6 semialdehyde C6H11NO3 = 2-Oxoglutarate + L-Lysine
- KEGG: L-Lysine + 2-Oxoglutarate <=> L-2-Aminoadipate 6-semialdehyde + L-Glutamate
- MetaCyc: L-lysine + 2-oxoglutarate <=> (S)-2-amino-6-oxohexanoate + L-glutamate
- Rhea: L-lysine + 2-oxoglutarate = (S)-2-amino-6-oxohexanoate + L-glutamate
- SABIO-RK: L-Lysine + 2-Oxoglutarate = L-Glutamate + L-2-Aminoadipate 6-semialdehyde
- ModelSEED: 2-Oxoglutarate + L-Lysine = L-Glutamate + 2-Aminoadipate 6-semialdehyde
- ModelSEED: 2-Oxoglutarate + L-Lysine = L-Glutamate + Allysine

Names: R00457; L-lysine:2-oxoglutarate 6-aminotransferase; L-Lysine:2-oxoglutarate 6-aminotransferase; L-lysine 6-transaminase; L-lysine-alpha-ketoglutarate 6-aminotransferase; L-lysine-alpha-ketoglutarate aminotransferase; lysine 6-aminotransferase; lysine epsilon-aminotransferase; lysine epsilon-transaminase; lysine:2-ketoglutarate 6-aminotransferase
EC numbers: 2.6.1.36 (L-lysine 6-transaminase)
Source identifiers: BiGG LAT, KEGG R00457, MetaCyc L-LYSINE-AMINOTRANSFERASE-RXN, Rhea 21200, SABIO-RK 894, ModelSEED rxn00317, ModelSEED rxn39268
MetaNetX MNXR146937
